CCNE1 (cyclin E1)
Homo sapiens, iPTMnet

Substrates (phosphorylation sites) (1):
- CABLES1 (Cdk5 and Abl enzyme substrate 1): S48 (HPRD); PMID 11733001, 18691976
